Target family: Class II transporters
Class: transporter

Members:
- Glucose transporter  5: SLC2A5 (solute carrier family 2 member 5)
- Glucose transporter  7: SLC2A7 (solute carrier family 2 member 7)
- Glucose transporter  9: SLC2A9 (solute carrier family 2 member 9)
- Glucose transporter  11: SLC2A11 (solute carrier family 2 member 11)
- Glucose transporter  6: SLC2A6 (solute carrier family 2 member 6)
- Glucose transporter  8: SLC2A8 (solute carrier family 2 member 8)
- Glucose transporter  10: SLC2A10 (solute carrier family 2 member 10)
- Glucose transporter  12: SLC2A12 (solute carrier family 2 member 12)